Reaction catalysed:
- 4-hydroxyphenylacetate + NADPH + O2 + H(+) = homogentisate + NADP(+) + H2O
- 4-hydroxyphenylacetate + NADH + O2 + H(+) = homogentisate + NAD(+) + H2O
Rhea reactions: 4-hydroxyphenylacetate + NADPH + O2 + H(+) = homogentisate + NADP(+) + H2O (RHEA:15157); 4-hydroxyphenylacetate + NADH + O2 + H(+) = homogentisate + NAD(+) + H2O (RHEA:15161)

This is EC 1.14.13.18, 4-hydroxyphenylacetate 1-monooxygenase.
Other names: 4-HPA 1-hydroxylase; 4-hydroxyphenylacetate 1-hydroxylase; 4-hydroxyphenylacetic 1-hydroxylase
Class: Oxidoreductases (EC 1.-.-.-) > Acting on paired donors, with incorporation or reduction of molecular oxygen. The oxygen incorporated need not be derived from O2 (EC 1.14.-.-) > With NADH or NADPH as one donor, and incorporation of one atom of oxygen (EC 1.14.13.-)
Comments:
- Also acts on 4-hydroxyhydratropate forming 2-methylhomogentisate and on 4-hydroxyphenoxyacetate forming hydroquinone and glycolate.
